Organism: Arabidopsis thaliana
Source: AraCyc 15.0

Steps:
1. pyruvate + L-phenylalanine <=> 2-oxo-3-phenylpropanoate + L-alanine (EC 2.6.1.58)
   enzyme: L-phenylalanine:pyruvate aminotransferase, encoded by TAA1 (AT1G70560.1); Km L-phenylalanine 9080 µM; evidence: experimental, PMID 18394996
2. L-phenylalanine + 2-oxoglutarate <=> 2-oxo-3-phenylpropanoate + L-glutamate (EC 2.6.1.57)
   enzyme: tyrosine transaminase, encoded by AT5G53970.1; evidence: author statement, PMID 16008101
   enzyme: L-phenylalanine:2-oxoglutarate aminotransferase, encoded by TAA1 (AT1G70560.1); evidence: experimental, PMID 18394996
   enzyme: aromatic-amino-acid transaminase, encoded by ACS10 (AT1G62960.1), ACS12 (AT5G51690.1); evidence: experimental, PMID 12968022
3. H+ + 2-oxo-3-phenylpropanoate => CO2 + phenylacetaldehyde (EC 4.1.1.43)
   no enzyme is linked to this step in the database
   follows step 1
4. H+ + phenylacetaldehyde + NADH => 2-phenylethanol + NAD+ (EC 1.1.1.1)
   no enzyme is linked to this step in the database

Genes (8): TAA1, TAT7, ACS10, ACS12, AT5G01320, PDC2, PDC3, AT4G33070

The pathway described above is: L-phenylalanine degradation III

Identifier: PWY-5079
Synonyms: Ehrlich pathway
Pathway class: L-phenylalanine Degradation
Evidence: experimental
References: PMID 20065117, 11500565

Summary:
While Saccharomyces cerevisiae S288c can utilize only a limited range of carbon sources [PMID 1478472] it can obtain its nitrogen from many different sources, including most amino acids. The most common mechanism for retrieving the nitrogen from amino acids is transamination, using 2-oxoglutarate or other 2-oxo acids as amino acceptors. This process leaves the carbon skeleton of the amino acid intact, in the form of a 2-oxo acid. In a few cases the resulting 2-oxo acid can be directly fed into central metabolism (such as the case of L-alanine and its derived 2-keto acid, pyruvate). In most cases, though, the 2-oxo acids resulting from transamination are not intermediates of central metabolism, and are excreted from the cells after some transformation.

An important and common pathway for catabolism of amino acids by yeast is the Ehrlich pathway. In this pathway, following transamination of an amino acid into the corresponding 2-oxo acid, the 2-oxo acid is decarboxylated to an aldehyde. Depending on the redox status of the cells [PMID 12902239], the aldehydes can then be either reduced (by alcohol dehydrogenases) to alcohols, which are called collectively "fusel alcohols", or oxidized by aldehyde dehydrogenases to organic acids (“fusel acids”) [PMID 15933030].

Aromatic amino acids, such as L-phenylalanine, can be used as a nitrogen source, but not as a carbon source. Following the transamination of L-phenylalanine to 2-oxo-3-phenylpropanoate, the 2-oxo acid is converted to phenylacetaldehyde and eventually 2-phenylethanol, which is excreted from the cell [PMID 12902239]. The first step is performed by either of two aromatic amino acid transaminases. aromatic amino acid aminotransferase II is the main catabolic enzyme, and accepts 2-oxo-3-phenylpropanoate, pyruvate or 4-hydroxyphenylpyruvate, but not 2-oxoglutarate, as the amino acceptor [PMID 6763508, 9491082]. However, a reaction utilizing 2-oxoglutarate as the amino acceptor has also been demonstrated, and is likely catalyzed by aromatic amino acid aminotransferase I [PMID 6763508, 9491082, 9491083].

Once transaminated, the 2-oxo acid is decarboxylated by either of four decarboxylases, although recent results suggest that the main decarboxylase performing this reaction in vivo is the 2-oxo acid decarboxylase encoded by the gene ARO10, whose expression increased 30-fold when L-phenylalanine replaced ammonia as the culture's nitrogen source [PMID 15933030].

The last step of this pathway can be performed by any of the yeast alcohol dehydrogenases [PMID 12499363].
